A biochemical reaction

## Equation
(R)-2-Hydroxyacid + Quinone <=> 2-Oxo acid + Hydroquinone

## Compounds
2-Oxo acid (C00161, C2HO3R)
(R)-2-Hydroxyacid (C02489, C2H3O3R)
Quinone (C15602)
Hydroquinone (C15603)

## Substrate-product pairs
2-Oxo acid / (R)-2-Hydroxyacid (RC00501)

The reaction described above: (R)-2-hydroxyacid:quinone oxidoreductase
KEGG reaction R10625

## Enzymes
D-2-hydroxyacid dehydrogenase (quinone) (EC 1.1.5.10)

## Cross-references
RHEA: 11275
